Reaction: Glycerate 1,3-bisphosphate + D-Glucose 1-phosphate <-> Glycerate 3-phosphate + D-Glucose 1,6-bisphosphate (SABIO-RK)

Acetobacter xylinus: phosphoglucomutase (EC 5.4.2.2), celB (P38569). Source: Studies on recombinant Acetobacter xylinum alpha-phosphoglucomutase (PMID 9337869).
  - Glycerate 1,3-bisphosphate + D-Glucose 1-phosphate => Glycerate 3-phosphate + D-Glucose 1,6-bisphosphate; rate law Ping Pong; recombinant; pH 7.4, 25 °C; concentration(unknown compound) 0.28 mg/ml, Vmax 0.001352 katal g^-1, Km(D-Glucose 1-phosphate) 0.0026 M, concentration(D-Glucose 1,6-bisphosphate) 0 to 0.005 M, concentration(D-Glucose 1-phosphate) 0.00025 to 0.06 M, kcat 135 s^-1, kcat/Km(D-Glucose 1-phosphate) 5.2e+04 M^-1 s^-1
  - D-Glucose 1,6-bisphosphate + Glycerate 3-phosphate => D-Glucose 1-phosphate + Glycerate 1,3-bisphosphate; rate law Ping Pong; recombinant; pH 7.4, 25 °C; concentration(D-Glucose 1,6-bisphosphate) 1e-05 to 0.004 M, Km(D-Glucose 1,6-bisphosphate) 2e-07 M, concentration(D-Glucose 1-phosphate) 0 to 0.005 M, kcat/Km(D-Glucose 1,6-bisphosphate) 6.8e+08 M^-1 s^-1, kcat 135 s^-1, Vmax 0.001352 katal l^-1
Bos taurus: glucose-1,6-bisphosphate synthase (EC 2.7.1.106).
  - D-Glucose 1-phosphate + Glycerate 1,3-bisphosphate => Glycerate 3-phosphate + D-Glucose 1,6-bisphosphate; rate law Ping Pong Bi Bi; pH 8, 23 °C; Km(D-Glucose 1-phosphate) 0.0001 M, kcat 19 s^-1, Vmax 9.833e-05 mol s^-1 g^-1, rate const. 37 s^-1, concentration(unknown compound) 7.5e-10 katal l^-1, Km(Glycerate 1,3-bisphosphate) 7e-08 M, rate const. 20 s^-1, concentration(Mg2+) 0.0025 M
  - Glycerate 1,3-bisphosphate + D-Glucose 1-phosphate => Glycerate 3-phosphate + D-Glucose 1,6-bisphosphate; concentration(Mg2+) 0.0025 M, kcat 4 s^-1
  - D-Glucose 1-phosphate + Glycerate 1,3-bisphosphate => D-Glucose 1,6-bisphosphate + Glycerate 3-phosphate; rate law Michaelis-Menten; concentration(D-Glucose 1-phosphate) 0 to 0.002 M, Vmax 9.833e-05 mol s^-1 g^-1, kcat 19 s^-1, Km(D-Glucose 1-phosphate) 0.0001 M, concentration(unknown compound) 7.5e-10 katal l^-1, concentration(Mg2+) 0.0025 M
  - D-Glucose 1-phosphate + Glycerate 1,3-bisphosphate => Glycerate 3-phosphate + D-Glucose 1,6-bisphosphate; rate law Michaelis-Menten; concentration(Mg2+) 0.0025 M, concentration(Glycerate 1,3-bisphosphate) 2.9e-08 to 4.84e-07 M, kcat 19 s^-1, Km(Glycerate 1,3-bisphosphate) 7e-08 M, Vmax 9.833e-05 mol s^-1 g^-1, concentration(unknown compound) 7.5e-10 katal l^-1
Bos taurus: glucose-1,6-bisphosphate synthase (EC 2.7.1.106). Source: Kinetic competence of a phosphoryl enzyme intermediate in the glucose-1,6-p2 synthase-catalyzed reaction. Purification, properties, and kinetic studies (PMID 987038).
  - Glycerate 1,3-bisphosphate + D-Glucose 1-phosphate => Glycerate 3-phosphate + D-Glucose 1,6-bisphosphate; tissue brain; cofactor Mg2+; concentration(Mg2+) 0.0025 M, kcat 10 s^-1
Mus musculus: glucose-1,6-bisphosphate synthase (EC 2.7.1.106), Pgm2l1 (Q8CAA7). Source: A specific enzyme for glucose 1,6-bisphosphate synthesis (PMID 235548).
  - D-Glucose 1-phosphate + Glycerate 1,3-bisphosphate => D-Glucose 1,6-bisphosphate + Glycerate 3-phosphate; tissue brain; cofactor Mg2+; rate law Michaelis-Menten; pH 8, 25 °C; concentration(Glycerate 1,3-bisphosphate) 1.7e-06 M, concentration(unknown compound) 8.334e-10 katal l^-1, concentration(Mg2+) 0.003 M, Km(D-Glucose 1-phosphate) 8e-05 M, concentration(D-Glucose 1-phosphate) 5e-05 to 0.0004 M
  - Glycerate 1,3-bisphosphate + D-Glucose 1-phosphate => D-Glucose 1,6-bisphosphate + Glycerate 3-phosphate; tissue brain; cofactor Mg2+; rate law Michaelis-Menten; pH 8, 25 °C; Km(Glycerate 1,3-bisphosphate) 5.7e-07 M, concentration(D-Glucose 1-phosphate) 0.001 M, concentration(Glycerate 1,3-bisphosphate) 2e-07 to 1e-05 M, concentration(Mg2+) 0.003 M, concentration(unknown compound) 1.25e-09 katal l^-1
  - Glycerate 1,3-bisphosphate + D-Glucose 1-phosphate => Glycerate 3-phosphate + D-Glucose 1,6-bisphosphate; tissue brain; cofactor Mg2+; rate law Michaelis-Menten; pH 8, 25 °C; concentration(Glycerate 1,3-bisphosphate) 1.7e-06 M, concentration(Mg2+) 0 to 0.003 M, concentration(D-Glucose 1-phosphate) 0.002 M, Km(Mg2+) 0.0003 M, concentration(unknown compound) 8.334e-10 katal l^-1